Decreased testosterone synthesis leading to short anogenital distance (AGD) in male (mammalian) offspring
Adverse outcome pathway 307, AOP-Wiki. Short name: Decreased testosterone synthesis leading to short AGD
OECD status: Under Review

Abstract:
This AOP links decreased intratesticular testosterone levels with short anogenital distance (AGD) in male offspring. It does not yet contain an MIE, as several upstream mechanisms can lead to ‘reduced testosterone’ synthesis in fetal testis, such as inhibiting key steroidogenic enzymes. Testosterone is synthesized from cholesterol through several enzymatic steps, including those catalyzed by CYP enzymes such as CYP11 and CYP17. Once synthesized, testosterone is released into circulation and transported to target tissues where it initiates masculinization by binding to and activating the androgen receptor (AR) in target cells. Notably, testosterone can be converted to DHT by 5α-reductase, with DHT being a more potent AR agonist than testosterone; this testosterone-to-DHT conversion is critical during development for differentiation of male traits, including masculinization of the developing fetus, including differentiation of the levator ani/bulbocavernosus (LABC) muscle complex (Davey and Grossmann, 2016; Keller et al, 1996; Robitaille and Langlois, 2020). The LABC complex fails to develop in the absence or insufficiency of androgen signaling, as for instance observed in female fetuses.
A short AGD around birth is a marker for undervirilization of male fetuses and is associated with male reproductive disorders, including reduced fertility in adulthood (Schwartz et al, 2019). Although a short AGD is not necessarily ‘adverse’ from a human health perspective, it is considered an ‘adverse outcome’ in OECD test guidelines; AGD measurements are mandatory in specific tests for developmental and reproductive toxicity in chemical risk assessment (TG 443, TG 421/422, TG 414), with measurement guidance provided in OECD guidance documents 43 (OECD, 2008) and 151 (OECD, 2013).
A central event in this pathway is the inhibition of testosterone synthesis in the fetal testes, leading to reduced circulating testosterone levels and decreased DHT convertion by 5α-reductase. Insufficient DHT fails to effectively activate AR in target tissues, including the developing perineal region, which leads to failure to properly masculinize the perineum/LABC complex and ultimately a short AGD.

Events in order:
1. Key event: Decrease, intratesticular testosterone levels [organ level]
2. Key event: Decrease, circulating testosterone levels [tissue level]
3. Key event: Decrease, androgen receptor activation [tissue level]
4. Key event: Altered, Transcription of genes by the androgen receptor [tissue level]
5. Adverse outcome: anogenital distance (AGD), decreased [tissue level]

Causal links:
- Decrease, intratesticular testosterone levels -> Decrease, circulating testosterone levels (adjacent, evidence high, quantitative understanding moderate)
- Decrease, circulating testosterone levels -> Decrease, androgen receptor activation (adjacent, evidence high, quantitative understanding moderate)
- Decrease, androgen receptor activation -> Altered, Transcription of genes by the androgen receptor (adjacent, evidence moderate, quantitative understanding low)
- Decrease, intratesticular testosterone levels -> anogenital distance (AGD), decreased (non-adjacent, evidence moderate, quantitative understanding moderate)
- Decrease, circulating testosterone levels -> anogenital distance (AGD), decreased (non-adjacent, evidence high, quantitative understanding moderate)
- Decrease, androgen receptor activation -> anogenital distance (AGD), decreased (non-adjacent, evidence high, quantitative understanding moderate)
- Altered, Transcription of genes by the androgen receptor -> anogenital distance (AGD), decreased (non-adjacent, evidence moderate, quantitative understanding low)

Prototypical stressors: Dibutyl phthalate (CAS 84-74-2); Bis(2-ethylhexyl) phthalate (CAS 117-81-7)

Taxa (evidence): human (moderate), rat (high), mouse (moderate), mammals (moderate)
Life stages: Foetal (high)
Sex: Male (high)

Background:
This AOP was developed as part of an AOP network for developmental androgen signalling-inhibition leading to short AGD in male offspring. The other AOPs in this network are AOP 305 (5α-reductase inhibition leading to short AGD) and 306 (AR antagonism leading to short AGD).
Androgen signaling is critical for male sex differentiation during fetal life, and suboptimal signaling during critical life stages leads to under-masculinized offspring. Androgens, primarily testosterone and DHT, exert their effects by binding to and activating the AR is target cells. Blocking the AR basically blocks androgen signaling and masculinization of tissues that otherwise should masculinize in male fetuses. One morphometric marker for reduced fetal androgen action is shorter AGD compared to control males.

Development strategy:
For the AOP network development, the OECD AOP Developer’s Handbook was followed alongside pragmatic approaches (Svingen et al., 2021). Key events (KEs) and key event relationships (KERs) based on canonical knowledge from the ‘upstream anti-androgenic network’ (Draskau et al., 2024) were treated less stringently, while new units adhered to more rigorous systematic literature retrieval methods. An exception was the new canonical KER-3348 linking KE-3398 (decreased intratesticular testosterone) with KE-1690 (decreased circulating testosterone), which was developed using reviews and selected primary articles as examples.
KER-2820, linking KE-1614 (decreased AR activation) with AO-1688 (decreased AGD), was developed using a systematic weight of evidence (WoE) approach (Holmer et al., 2024). From an initial 826 publications, 557 were retained, with 71 selected for data extraction (82 datasets). Ultimately, 25 reliable datasets from in vivo studies on five model compounds (flutamide, procymidone, vinclozolin, finasteride, di-2-ethylhexyl phthalate) provided strong empirical support.
KER-3449, linking KE 2298 (decreased intratesticular testosterone) with AO-1688 (decreased AGD), and KER-3349, linking KE-1690 (decreased circulating testosterone) with AO-1688 (decreased AGD) were developed systematically (WoE approach) in parallel using the same search string to retrieve all articles pertaining to reduced testosterone and AGD. From an initial 649 publications, 40 in vivo studies were selected for data extraction and reliability evaluation. Of these, 24 reliable data sets were retrieved for KER-3449, and 10 reliable data sets were retrieved for KER-3349, providing strong empirical support for both KERs.
Conversely, KER-2127, linking KE-286 (altered AR transcription) with AO-1688, was developed semi-systematically, yielding only two relevant studies due to limited transcriptional data from perineal tissue exposed to anti-androgenic chemicals.
The overall AOP assessments followed the AOP Developer’s Handbook guidelines.

Regulatory relevance (anogenital distance (AGD), decreased):
In regulatory toxicology, the AGD is mandatory inclusions in OECD test guidelines used to test for developmental and reproductive toxicity of chemicals. Guidelines include ‘TG 443 extended one-generation study’, ‘TG 421/422 reproductive toxicity screening studies’ and ‘TG 414 developmental toxicity study’.

Domain of applicability:
The upstream part of the AOP, converging on KE-286 (altered transcription of genes by the AR), has a broad applicability domain. It is built primarily on mammalian data and includes all life stages, but only males due to the specification of intratesticular testosterone in KE-2298. It could be extended to cover non-mammalian vertebrates by adding additional relevant knowledge, as previously discussed (Draskau et al, 2024). The overall applicability domain is limited by AO-1688 (decreased AGD). The AGD is strongly influenced by androgen action during critical fetal stages in mammals, with evidence from humans (Murashima et al, 2015; Thankamony et al, 2016), and from numerous gestational exposure studies in rats and mice to anti-androgenic chemicals (Gray et al, 2001; Schwartz et al, 2019). The male masculinization programming window occurs at a developmental stage included in the applicability domain of these AOPs and corresponds to around gestational day 16-20 in rats and gestation weeks 8-14 in humans (Welsh et al, 2008). Only males are included in the applicability domain since the male AGD, but not the female AGD, is shortened by decreased androgen action (Schwartz et al, 2019).

Essentiality of the key events:
The essentiality of each key event (KE) was evaluated, meaning that if an upstream KE is blocked or does not occur, subsequent downstream KEs or the adverse outcome (AO) are prevented or altered. Both direct and indirect evidence of essentiality were assessed according to the OECD developer’s handbook (see Supplementary Table S1, 5yrajtnxaq_Supplementary_Table_S1_Essentiality_table_AOPs_305_307_forwiki_R2.pdf), with a summary provided in Table 1.
Table 1: Essentiality assessment of KEs of AOP 307.
Event | Direct evidence | Indirect evidence | Contradictory evidence | Overall essentiality assessment
KE-2298 | | *** | | Moderate
KE-1690 | | *** | | Moderate
KE-1614 | *** | *** | | High
KE-286 | | *** | | Moderate
*Low level of evidence (some support for essentiality), ** Intermediate level of evidence (evidence for impact on one or more downstream KEs), ***High level of evidence (evidence for impact on AO).

Weight of evidence:
Evidence for anti-androgenicity, by antagonizing the AR, is strong. In this AOP, most KERs are considered highly biologically plausible with strong empirical evidence in support of this assessment, both from human data and animal studies. The overall evidence assessment scores for each KER are summarized in the Table below:
ID | Assessment score | Rationale
KER-3448 | High | It is considered canonical knowledge that testis is primary site of testosterone synthesis, and that circulating T will be directly impacted by testis production.
KER-2131 | High | It is well established that testosterone activates the AR and that decreased testosterone levels leads to decreased AR activation.
KER-2124 | High | It is well established that the AR regulates gene transcription, and that decreased AR activity leads to altered gene transcription.
KER-3449 | High | It is well established that testis is the main site of testosterone synthesis and impacts circulating T levels, which again impacts masculinization, including AGD.
KER-3449 | High | It is well established that decreased serum testosterone levels impact masculinization of the male fetus, including a feminized AGD.
KER-2820 | High | It is well established that decreased AR activity leads to decreased AGD in male offspring.
KER-2127 | Moderate | It is highly plausible that altered gene transcription in the perineum leads to decreased AGD in male offspring.

Known modulating factors:
Modulating Factor (MF) | Influence or Outcome | KER(s) involved
Genotype | Decreased AR activation with increased number of CAG repeats in the first axon of the AR (Chamberlain et al, 1994; Simanainen et al, 2011; Tut et al, 1997). | Identified in KER-2131, KER-2124 and KER-2820.

Quantitative considerations:
The quantitative understanding between in vitro test data and in vivo is low. There is some quantitative understanding about the magnitude of reduction in explanted fetal testis testosterone production and effect on AGD (and other masculinization parameters) in rats, related to phthalate exposures. The dose-response relationship appears non-linear, with a low incidence rate of male under-virilization effects when testosterone production is reduced by less than 60% but with a steep increase in rate of malformations, including a decreasing length of the perineum, when testosterone is reduced by more than 60% (Earl Gray et al, 2024). This relationship has not been systematically evaluated for other chemicals.

References:
Bhasin S, Cunningham GR, Hayes FJ, Matsumoto AM, Snyder PJ, Swerdloff RS, Montori VM; Task Force, Endocrine Society (2010). Testosterone therapy in men with androgen deficiency syndromes: an Endocrine Society clinical practice guideline. J Clin Endocrinol Metab 95(6):2536-59.
Chamberlain NL, Driver ED, Miesfeld RL (1994). The length and location of CAG trinucleotide repeats in the androgen receptor N-terminal domain affect transactivation function. Nucleic Acids Res 22(15):3181-6.
Davey RA, Grossmann M (2016). Androgen Receptor Structure, Function and Biology: From Bench to Bedside. Clin Biochem Rev 37(1):3-15.
Draskau MK, Rosenmai AK, Bouftas N, Johansson HKL, Panagiotou EM, Holmer ML, Elmelund E, Zilliacus J, Beronius A, Damdimopolou P, van Duursen M, Svingen T (2024). AOP Report: An Upstream Network for Reduced Androgen Signaling Leading to Altered Gene Expression of Androgen Receptor-Responsive Genes in Target Tissues. Environ Toxicol Chem 43(11):2329-2337.
Earl Gray L Jr (2023). Biologically relevant reductions in fetal testosterone and Insl3 induced by in utero exposure to high levels of di-isononyl phthalate (DINP) in male rats. Toxicol Appl Pharmacol 465:116454.
Earl Gray L Jr, Lambright CS, Evans N, Ford J, Conley JM (2024). Using targeted fetal rat testis genomic and endocrine alterations to predict the effects of a phthalate mixture on the male reproductive tract. Curr Res Toxicol. 7:100180. doi: 10.1016/j.crtox.2024.100180
Gray LE, Ostby J, Furr J, Wolf CJ, Lambright C, Parks L, Veeramachaneni DN, Wilson V, Price M, Hotchkiss A, Orlando E, Guillette L (2001). Effects of environmental antiandrogens on reproductive development in experimental animals. Hum Reprod Update 7(3):248-64.
Holmer ML, Zilliacus J, Draskau MK, Hlisníková H, Beronius A, Svingen T (2024). Methodology for developing data-rich Key Event Relationships for Adverse Outcome Pathways exemplified by linking decreased androgen receptor activity with decreased anogenital distance. Reprod Toxicol 128:108662.
Keller ET, Ershler WB, Chang C (1996). The androgen receptor: a mediator of diverse responses. Front Biosci 1:d59-71.
Murashima A, Kishigami S, Thomson A, Yamada G (2015). Androgens and mammalian male reproductive tract development. Biochim Biophys Acta 1849(2):163-70.
OECD (2008), Guidance Document on Mammalian Reproductive Toxicity Testing and Assessment, OECD Series on Testing and Assessment, No. 43, OECD Publishing, Paris.
OECD (2013) Guidance document in support of the test guideline on the extended one generation reproductive toxicity study no. 151.
Robitaille J, Langlois VS (2020). Consequences of steroid-5α-reductase deficiency and inhibition in vertebrates. Gen Comp Endocrinol 290:113400.
Schwartz CL, Christiansen S, Vinggaard AM, Axelstad M, Hass U, Svingen T (2019). Anogenital distance as a toxicological or clinical marker for fetal androgen action and risk for reproductive disorders. Arch Toxicol 93(2):253-272.
Simanainen U, Brogley M, Gao YR, Jimenez M, Harwood DT, Handelsman DJ, Robins DM (2011). Length of the human androgen receptor glutamine tract determines androgen sensitivity in vivo. Mol Cell Endocrinol. 6;342(1-2):81-6. doi: 10.1016/j.mce.2011.05.011.
Supakar PC, Song CS, Jung MH, Slomczynska MA, Kim JM, Vellanoweth RL, Chatterjee B, Roy AK (1993). A novel regulatory element associated with age-dependent expression of the rat androgen receptor gene. J Biol Chem 268(35):26400-8.
Svingen T, Villeneuve DL, Knapen D, Panagiotou EM, Draskau MK, Damdimopoulou P, O'Brien JM (2021). A Pragmatic Approach to Adverse Outcome Pathway Development and Evaluation. Toxicol Sci 184(2):183-190.
Thankamony A, Pasterski V, Ong KK, Acerini CL, Hughes IA (2016). Anogenital distance as a marker of androgen exposure in humans. Andrology 4(4):616-25.
Tut TG, Ghadessy FJ, Trifiro MA, Pinsky L, Yong EL (1997). Long polyglutamine tracts in the androgen receptor are associated with reduced trans-activation, impaired sperm production, and male infertility. J Clin Endocrinol Metab 82(11):3777-82.
Welsh M, Saunders PT, Fisken M, Scott HM, Hutchison GR, Smith LB, Sharpe RM (2008). Identification in rats of a programming window for reproductive tract masculinization, disruption of which leads to hypospadias and cryptorchidism. J Clin Invest 118(4):1479-90.
Wu D, Lin G, Gore AC (2009). Age-related changes in hypothalamic androgen receptor and estrogen receptor alpha in male rats. J Comp Neurol 512(5):688-701.